Osteoblasts
Organism: Homo sapiens
Source: UniProt tissue, tissue

Members (25):
- AGGF1, AIFM1, ANO5, CCDC80, CLEC2D, CRTAC1, CUL7, DYM, GPR55, GPRC6A, HACD1, IFITM5, IGSF23, LRP4, MMP13, MZF1, OSTN, PAPPA, PEAR1, RUNX2, SCUBE3, SLC39A14, SNAI2, TENT5A, ZFP36L1